Relations of Homo sapiens PKN2-AS1 in Comparative Toxicogenomics Database, through Pathway Commons

PKN2-AS1 is affected by N-Nitrosopyrrolidine [PMID 32234424]; O-methyleugenol [PMID 32234424]; benzo[a]pyrene [PMID 32234424]; propofol [PMID 35238236]; sodium arsenite [PMID 34032870].